Curated lipid reactions of one Caenorhabditis elegans enzyme (SwissLipids):

- 5alpha-cholest-7-en-3beta-ol + NAD+ => H+ + NADH + lathosterone [RHEA:35464]

This is dhs-16 (3beta-hydroxysteroid dehydrogenase dhs-16, O16881), Caenorhabditis elegans.